One subsystem of iAT_PLT_636, a genome-scale metabolic model of Homo sapiens: 2 reactions and 1 gene.

1. Tetrahydrobiopterin-4a-carbinolamine dehydratase
   Tetrahydrobiopterin-4a-carbinolamine → 6,7-Dihydrobiopterin + H2O  (cytosol)
   Genes: PCBD1

2. 6,7-dihydropteridine reduction
   5-Methyltetrahydrofolate + 6,7-Dihydrobiopterin → H+ + 5,10-Methylenetetrahydrofolate + Tetrahydrobiopterin  (cytosol)

Subsystem: Tetrahydrobiopterin